A KEGG ortholog group

Diseases
  Microphthalmia, syndromic (H02170)

Functional classification
  KEGG Orthology (KO) > Brite Hierarchies > Protein families: genetic information processing > Chromosome and associated proteins
  KEGG Orthology (KO) > Brite Hierarchies > Protein families: signaling and cellular processes > Exosome
  Chromosome and associated proteins > Eukaryotic type > Nucleosome assembly factors > HMG (high mobility group) proteins
  Exosome > Exosomal proteins > Exosomal proteins of colorectal cancer cells

The ortholog described above: high mobility group protein B3
KEGG ortholog K11296
Symbol: HMGB3

Genes in model organisms
  Homo sapiens (human): HMGB3
  Mus musculus (house mouse): Hmgb3
  Rattus norvegicus (rat): Hmgb3l1, Hmgb3
  Danio rerio (zebrafish): hmgb3b, hmgb3a

References
  Nemeth MJ et al. Hmgb3: an HMG-box family member expressed in primitive hematopoietic cells that inhibits myeloid and B-cell differentiation. Blood 102:1298-306 (2003) doi:10.1182/blood-2002-11-3541
  Funahashi J et al. Delta-crystallin enhancer binding protein delta EF1 is a zinc finger-homeodomain protein implicated in postgastrulation embryogenesis. Development 119:433-46 (1993) PMID:7904558
